MNXR184692: reaction in the MetaNetX namespace

Reaction: monovinyl protochlorophyllide a + 2 Oxidized-ferredoxins = 2 Reduced-ferredoxins + Divinylprotochlorophyllide
Not balanced or not checked.
Compounds:
- monovinyl protochlorophyllide a (MNXM158130; chebi:25415)
- Oxidized-ferredoxins (MNXM588581; seedM:cpd27757), Fe2S2*8, charge 6, SMILES [*][*][Fe+3]1([*][*])S[Fe+3]([*][*])([*][*])S1
- Reduced-ferredoxins (MNXM681091; seedM:cpd28082), Fe2S2*8, charge 5, SMILES [*][*][Fe+2]1([*][*])S[Fe+3]([*][*])([*][*])S1
- Divinylprotochlorophyllide (MNXM741308; seedM:cpd08631), C35H29MgN4O5, charge -1, SMILES C=CC1=C(C)C2=N/C1=C\C1=C(C)C3=C4/C(=C5\N=C(/C=C6/C(C)=C(C=C)/C(=C/2)N6[Mg]N14)C(C)=C5CCC(=O)[O-])[C@@H](C(=O)OC)C3=O

The same reaction in each source database:
- ModelSEED rxn42590: monovinyl protochlorophyllide a + 2 Oxidized-ferredoxins = 2 H+ + Divinylprotochlorophyllide + 2 Reduced-ferredoxins
